SNORD114-7 (Homo sapiens): relations recorded in Comparative Toxicogenomics Database

SNORD114-7 is affected by benzo[a]pyrene [PMID 27901495]; bisphenol A [PMID 31601247]; fulvestrant [PMID 31601247]; methylisothiazolinone [PMID 31629900].